PD-1 in T-cell activation, exhaustion, and effector function
Immunologic and Clinical Effects of Targeting PD-1 in Lung Cancer. R D Harvey. Clin Pharmacol Ther. 2014 Aug;96(2):214-223. PMC5685326, Figure 1

PD-1 in T-cell activation, exhaustion, and effector function. (a) T cells are activated via (i) binding of MHC plus peptide on an APC to the TCR and then (ii) binding of APC CD80/86 to T-cell CD28. In patients with cancer, tumor cells can also serve as APCs. Upon T-cell activation, PD-1 expression is induced. (b) In situations of chronic infection or persistent stimulation, PD-L1 signals through T-cell PD-1 to “turn off” T cells in order to minimize damage to healthy tissue (activation signaling is blocked). Tumor cells can upregulate PD-L1 in order to “turn off” T cells that might destroy them. (c) Blocking the PD-1/PD-L1 signaling pathway allows T cells to maintain their effector functions. In patients with cancer, activated tumor-specific T cells can kill tumor cells and secrete cytokines that activate/recruit other immune cells to participate in the antitumor response. APC, antigen-presenting cell; IFN-γ, interferon-γ; MHC, major histocompatibility complex; PD-1, programmed death-1; PD-L1, PD ligand 1; TCR, T-cell receptor. Reprinted from ref. .

Possible Homo sapiens genes, matched automatically to the figure's text: APC, CD80, CD86, CD28
